“Reframing” dopamine signaling at the intersection of glial networks in the aged Parkinsonian brain as innate Nrf2/Wnt driver: Therapeutical implications
“Reframing” dopamine signaling at the intersection of glial networks in the aged Parkinsonian brain as innate Nrf2/Wnt driver: Therapeutical implications. Bianca Marchetti, et al. Aging Cell. 2022 Apr;21(4):e13575. PMC9009237, F6

Dopamine signaling pathways crosstalk with Wnt/β‐catenin/GSK‐3β cascade. Simplified representation of the Wnt/β‐catenin signaling pathway and its intersection with DRD2 signaling. Wnt signal activation is tightly controlled by a dynamic signaling complex comprised of core receptors from the Frizzled (Fzds) family of G protein‐coupled receptors (GPCRs), the low‐density lipoprotein (LDL) receptor‐related protein (LRP) 5/6 co‐receptors, and the disheveled (Dvl) and Axin adapters. Binding of Wnt1‐like endogenous/exogenous agonists to Fzd triggers a molecular cascade leading to the cytoplasmic accumulation of β‐catenin, which enters the nucleus, and associates with T‐cell factor/lymphoid enhancer binding factor (TCF/LEF) transcription factors, in turn promoting the transcription of Wnt target genes. β‐Catenin is tightly regulated via phosphorylation by the ‘destruction complex’, consisting of glycogen synthase kinase‐3β (GSK‐3β), casein kinase 1α (CK1α), the scaffold protein Axin, and the tumor suppressor adenomatous polyposis coli (APC). DRD2 downstream intracellular G protein‐independent, arrestin‐dependent pathways can target Wnt/β‐catenin signaling, intersecting GSK‐3β, through the contribution serine/threonine kinase (AKT)‐mediated phosphorylation. Crosstalk between DRD2 and Wnt signaling can relieve β‐catenin from active GSK‐3 phosphorylation, thus permitting β‐catenin translocation in the nucleus activating transcription of Wnt‐dependent genes involved in proliferation, differentiation, neuroprotection and immunomodulation (detailed in the text)

Automatic matches of the figure's words to Homo sapiens gene names (unchecked): LRP5, LRP6, APC, CTNNB1, GSK3B, DRD2
Automatic matches of the figure's words to Mus musculus gene names (unchecked): Lrp5, Lrp6, Apc, Ctnnb1, Gsk3b, Drd2
